MNXR157508: Glucosaminyl-acylphosphatidylinositolERflippase(C18:0,C18:1,C16:0)

Reaction: Glucosaminyl-acylphosphatidyl inositol(plasmodium,C18:0,C18:1,inositol-C16:0) (MNXM1092986) [side 1] = Glucosaminyl-acylphosphatidyl inositol(plasmodium,C18:0,C18:1,inositol-C16:0) (MNXM1092986) [side 2]
Mass and charge balanced. Transport between compartments.
Compounds:
- Glucosaminyl-acylphosphatidyl inositol(plasmodium,C18:0,C18:1,inositol-C16:0) (MNXM1092986; biggM:gacpail_pf_18_0_18_1_16_0)

The same reaction in each source database:
- BiGG GACPAIL_18_0_18_1_16_0ter (Glucosaminyl-acylphosphatidylinositolERflippase(C18:0,C18:1,C16:0)): Glucosaminyl-acylphosphatidyl inositol(plasmodium,C18:0,C18:1,inositol-C16:0) [endoplasmic reticulum] = Glucosaminyl-acylphosphatidyl inositol(plasmodium,C18:0,C18:1,inositol-C16:0) [cytosol]
